Pathway: dTTP biosynthesis
Organism: Anoxybacillus flavithermus (strain DSM 21510 / WK1)

Class: Pyrimidine metabolism

Member: Thymidylate synthase, gene thyA (Aflv_1455), UniProt B7GI39, EC 2.1.1.45
  dUMP + (6R)-5,10-methylene-5,6,7,8-tetrahydrofolate = 7,8-dihydrofolate + dTMP [RHEA:12104]
  Location: Cytoplasm
  Evidence for the pathway: by sequence model
